Automatic matches of the figure's words to Homo sapiens gene names (unchecked): JUN, FOS, FOSB, JUNB, JUND, FOSL1, FOSL2, ABCC1, MARCKSL1, WLS, BAX, BAK1, TUBD1, TUBE1, TUBA1A, TUBA1B, TUBA1C, TUBA3C, TUBA3D, TUBA3E, TUBA4A, TUBA8, TUBAL3, TUBB, TUBB1, TUBB2A, TUBB2B, TUBB3, TUBB4A, TUBB4B, TUBB6, TUBG1, TUBG2

Caption: A model for the interaction of drug resistance-related factors in drug-resistant cancer cells. (A) Altered signaling pathways for apoptotic cell death mediated by c-Jun N-terminal kinase (JNK)/activator protein 1 (AP-1) and mutant p53 (mp53) in lymphoblastic leukemia cells with atypical multidrug resistance (at-MDR). at-MDR is defined by the mutation and reduced expression of topoisomerase IIα (Topo IIα) without drug efflux pump overexpression. Teniposide (VM-26) treatment suppresses c-Jun/AP-1 activation in proportion to the degree of drug resistance. Activated AP-1 consists of a c-Jun/Fra-1 dimer in drug-sensitive cells and c-Jun/Fra-2 and, to a lesser extent, c-Jun/Fra-1 dimers in drug-resistant cells. mp53 induction is more stable and the DNA damage-induced p53 response is attenuated after VM-26 treatment in resistant cells compared with those in sensitive cells. In resistant cells, alterations in apoptotic cell death signaling pathways and target enzymes are regulated independently. (B) Alteration of apoptotic cell death signaling pathways upon the reduction in the proapoptotic protein B-cell lymphoma (Bcl)-xS in ABCC1/multidrug resistance protein (MRP)-overexpressing epidermoid carcinoma cells. The introduction of Bcl-xS promotes apoptotic cell death and partially restores drug sensitivity in resistant cells without affecting the reduction in drug accumulation. The attenuation of the apoptotic cell death pathway via the reduction in Bcl-xS expression and drug accumulation by MRP are regulated independently in resistant cells. Abbreviations: DOX, doxorubicin; VCR, vincristine. This figure was custom-made by Wiley Editing Services based on our freehand drawing
Paper: Impact of Complex Apoptotic Signaling Pathways on Cancer Cell Sensitivity to Therapy. Ryungsa Kim, et al. Cancers (Basel). 2024 Mar;16(5). PMC10930821, F4
Pathway figure: Model for the interaction of drug resistance-related factors in drug-resistant cancer cells
